A lipid-related gene of Mus musculus (LIPID MAPS Proteome Database).

Catalytic Activity: ATP + 1,2-diacyl-sn-glycerol = ADP + 1,2- diacyl-sn-glycerol 3-phosphate.
Similarity: Belongs to the eukaryotic diacylglycerol kinase family.
Similarity: Contains 1 DAGKc domain.
Similarity: Contains 1 PH domain.
Similarity: Contains 1 SAM (sterile alpha motif) domain.
Similarity: Contains 2 phorbol-ester/DAG-type zinc fingers.
Similarity: Contains PH domain.
GO function: ATP binding (IEA); diacylglycerol kinase activity (IEA); NAD+ kinase activity (IEA)
GO process: intracellular signal transduction (IEA); protein homooligomerization (IEA); protein kinase C-activating G-protein coupled receptor signaling pathway (IEA); response to organic substance (IEA)
GO component: cytoplasmic membrane-bounded vesicle (IEA); plasma membrane (IEA)
Domains: ATP-NAD kinase-like domain; Diacylglycerol kinase, accessory domain; Diacylglycerol kinase, catalytic domain; Pleckstrin homology domain; Pleckstrin homology-like domain; Protein kinase C-like, phorbol ester/diacylglycerol-binding domain; Sterile alpha motif domain; Sterile alpha motif, type 2; Sterile alpha motif/pointed domain

Name of this entry: Dgkd, diacylglycerol kinase, delta (Mus musculus).